Pathway: L-valine biosynthesis
Organism: Teredinibacter turnerae (strain ATCC 39867 / T7901)

Class: Amino-acid biosynthesis

Sub-pathway: L-valine from pyruvate
Step 2 of 4: Ketol-acid reductoisomerase (NADP(+)), gene ilvC (TERTU_1066), UniProt C5BQZ6, EC 1.1.1.86
  (2R)-2,3-dihydroxy-3-methylbutanoate + NADP(+) = (2S)-2-acetolactate + NADPH + H(+) [RHEA:22068]
  (2R,3R)-2,3-dihydroxy-3-methylpentanoate + NADP(+) = (S)-2-ethyl-2-hydroxy-3-oxobutanoate + NADPH + H(+) [RHEA:13493]
  Cofactors: Mg(2+)
  Function: Involved in the biosynthesis of branched-chain amino acids (BCAA). Catalyzes an alkyl-migration followed by a ketol-acid reduction of (S)-2-acetolactate (S2AL) to yield (R)-2,3-dihydroxy-isovalerate. In the isomerase reaction, S2AL is rearranged via a Mg-dependent methyl migration to produce 3-hydroxy-3-methyl-2-ketobutyrate (HMKB). In the reductase reaction, this 2-ketoacid undergoes a metal-dependent reduction by NADPH to yield (R)-2,3-dihydroxy-isovalerate.
  Evidence for the pathway: by sequence model
Step 3 of 4: Dihydroxy-acid dehydratase, gene ilvD (TERTU_0374), UniProt C5BMB1, EC 4.2.1.9
  (2R)-2,3-dihydroxy-3-methylbutanoate => 3-methyl-2-oxobutanoate + H2O [RHEA:24809]
  (2R,3R)-2,3-dihydroxy-3-methylpentanoate => (S)-3-methyl-2-oxopentanoate + H2O [RHEA:27694]
  Cofactors: [2Fe-2S] cluster, Mg(2+)
  Evidence for the pathway: by sequence model
